microRNA: hsa-miR-604
Species: Homo sapiens
Database: DIANA-TarBase

Experimentally supported targets (53):
- AAR2 (AAR2 splicing factor)
- ACTN1 (actinin alpha 1)
- AMOTL2 (angiomotin like 2)
- APP (amyloid beta precursor protein)
- ASB1 (ankyrin repeat and SOCS box containing 1)
- AXL (AXL receptor tyrosine kinase)
- CAVIN1 (caveolae associated protein 1)
- CCNI (cyclin I)
- CDCA8 (cell division cycle associated 8)
- CLASP1 (cytoplasmic linker associated protein 1)
- CLDN11 (claudin 11)
- COL5A2 (collagen type V alpha 2 chain)
- DLC1 (DLC1 Rho GTPase activating protein)
- EIF5 (eukaryotic translation initiation factor 5)
- FASN (fatty acid synthase)
- FDPS (farnesyl diphosphate synthase)
- FGF5 (fibroblast growth factor 5)
- FTH1 (ferritin heavy chain 1)
- GLO1 (glyoxalase I)
- KLHL9 (kelch like family member 9)
- LATS1 (large tumor suppressor kinase 1)
- LRP1 (LDL receptor related protein 1)
- MAP3K11 (mitogen-activated protein kinase kinase kinase 11)
- MED19 (mediator complex subunit 19)
- MEF2D (myocyte enhancer factor 2D)
- NCOR2 (nuclear receptor corepressor 2)
- PALM2AKAP2 (PALM2 and AKAP2 fusion)
- PAPOLA (poly(A) polymerase alpha)
- PEDS1-UBE2V1 (PEDS1-UBE2V1 readthrough)
- PICALM (phosphatidylinositol binding clathrin assembly protein)
- PLBD2 (phospholipase B domain containing 2)
- PLEC (plectin)
- POLD3 (DNA polymerase delta 3, accessory subunit)
- POLR2D (RNA polymerase II subunit D)
- POU2F2 (POU class 2 homeobox 2)
- PPARD (peroxisome proliferator activated receptor delta)
- RGMB (repulsive guidance molecule BMP co-receptor b)
- SASH1 (SAM and SH3 domain containing 1)
- SERPINH1 (serpin family H member 1)
- SIK2 (salt inducible kinase 2)
- SOD2 (superoxide dismutase 2)
- SON (SON DNA and RNA binding protein)
- SPAG7 (sperm associated antigen 7)
- SPPL2A (signal peptide peptidase like 2A)
- SPRED1 (sprouty related EVH1 domain containing 1)
- TOP2B (DNA topoisomerase II beta)
- TRA2B (transformer 2 beta homolog)
- TUBB2A (tubulin beta 2A class IIa)
- TWIST2 (twist family bHLH transcription factor 2)
- ZBTB38 (zinc finger and BTB domain containing 38)
- ZFP36L2 (ZFP36 like 2 zinc finger CCCH-type)
- ZFR (zinc finger RNA binding protein)
- ZNF207 (zinc finger protein 207)
